CBR3 (Homo sapiens): relations recorded in Comparative Toxicogenomics Database
Gene-to-gene relations here were derived automatically, often by joining two papers through a shared chemical. They need not mean that one gene acts on the other.

CBR3 catalyses a step that follows the step catalysed by ABCB1 [PMID 9815696, 10617675, 12526924, 18955043, 20007405, 34217736 and 2 more]; ABCC1 [PMID 12088114, 15041471, 15498506, 20007405, 35972551]; ABCG2 [PMID 20007405, 35972551]; NPC1 [PMID 16174794, 20007405].
CBR3 controls consumption of 9,10-phenanthroquinone [PMID 19061875]; daunorubicin [PMID 20007405]; doxorubicin [PMID 20007405]; isatin [PMID 18983989, 19061875]; menadione [PMID 20007405]; oxcarbazepine [PMID 25063510].
CBR3 has its expression controlled by NFE2L2 [PMID 20806931]; NOG [PMID 27188386].
CBR3 is affected by 17beta-estradiol [PMID 20660070]; 2-(2-amino-3-methoxyphenyl)chromen-4-one [PMID 20806931]; 2-palmitoylglycerol [PMID 37199045]; Benzo[k]fluoranthene [PMID 20806931]; Copper [PMID 30911355]; N-Nitrosopyrrolidine [PMID 32234424]; O-methyleugenol [PMID 32234424]; S-(1,2-dichlorovinyl)-L-cysteine [PMID 35811015]; aflatoxin B1 [PMID 30157460]; all-trans-retinoic acid [PMID 16788091, 23724009, 33167477]; aristolochic acid A [PMID 33212167]; benzo[a]pyrene [PMID 17879257, 19770486, 21569818, 21715664, 22228805, 25908611 and 3 more]; benzo[a]pyrene diol epoxide I [PMID 20382639]; benzo[e]pyrene [PMID 30157460]; bis(2-ethylhexyl) phthalate [PMID 31163220]; bisphenol A [PMID 32156529, 33476716, 38074096]; bisphenol F [PMID 33476716]; bortezomib [PMID 20977926]; cadmium dichloride [PMID 24527689]; celastrol [PMID 17010675]; chelator [PMID 30911355]; cisplatin [PMID 27392435]; cobalt dichloride [PMID 19320972]; copper(II) sulfate [PMID 19549813]; cyclosporin A [PMID 20106945, 27989131].
CBR3 is affected by diethyl maleate [PMID 20806931, 25270620]; dorsomorphin [PMID 27188386]; entinostat [PMID 26272509, 27188386]; gedunin [PMID 17010675]; guggulsterone [PMID 20806931]; ivermectin [PMID 32959892]; lipopolysaccharide [PMID 35811015]; methapyrilene [PMID 30157460]; methylparaben [PMID 31745603]; paracetamol [PMID 18544908, 21420995, 33387578]; progesterone [PMID 20660070]; rotenone [PMID 29955902]; silicon dioxide [PMID 25895662]; sodium arsenite [PMID 25270620, 29301061, 34032870]; sulforaphane [PMID 17942926, 20806931, 31838189]; valproic acid [PMID 20421339, 25979313, 28001369].